pederin biosynthetic gene cluster from Uncultured bacterium (MIBiG BGC0000255)

Organism: Uncultured bacterium (NCBI taxon 77133)
Biosynthetic class: PKS
Locus: AY850690.1
Annotation: completeness unknown, quality questionable.

Compounds
- pederin: C25H45NO9, 503.3094 Da; SMILES C[C@H]1[C@H](O[C@](CC1=C)([C@@H](C(=O)N[C@H]([C@@H]2C[C@H](C([C@H](O2)C[C@@H](COC)OC)(C)C)O)OC)O)OC)C; bioactivity: cytotoxic; database ids pubchem:5381287

Genes, in cluster order
- AAW33970.1: MutM
- AAW33971.1: PedL. predicted role: biosynthetic, additional; domain order ECH
- AAW33972.1: PedM. predicted role: biosynthetic; domain order PKS_KS(Iterative-KS)
- AAW33973.1: PedN. predicted role: biosynthetic, additional; domain order PP-binding
- AAW33974.1: PedO. predicted role: biosynthetic, additional; domain order oMT
- AAW33975.1: PedP. predicted role: biosynthetic; domains Chal_sti_synt_N
- AAW33976.1: PedQ. predicted role: biosynthetic, additional; domains PF00561, Abhydrolase_6
- AAW33977.1: PedR. predicted role: regulatory

References: PMID 15520376